fadH, 2,4-dienoyl-CoA reductase, NADH and FMN-linked (Escherichia coli K-12)

Lipid-related gene in the LIPID MAPS Proteome Database (LMP007687). Gene ID 947594. UniProt P42593.

Synonyms: ECK3071; JW3052; ygjL
Summary: FadH contains FMN, FAD, and a 4Fe-4S cluster. [More information is available at EcoGene: EG12723].
Catalytic Activity: Trans-2,3-didehydroacyl-CoA + NADP(+) = trans,trans-2,3,4,5-tetradehydroacyl-CoA + NADPH.
Cofactor: Name=FAD; Xref=ChEBI:CHEBI:57692;
Function: Catalyzes the NADP-dependent reduction of 2,4-dienoyl- CoA to yield trans-2- enoyl-CoA.
Subunit: Monomer.
GO function: 2,4-dienoyl-CoA reductase (NADPH) activity (IGI); 4 iron, 4 sulfur cluster binding (IEA); FMN binding (IEA); metal ion binding (IEA)
Domains: Aldolase-type TIM barrel; FAD-dependent pyridine nucleotide-disulphide oxidoreductase; NADH:flavin oxidoreductase/NADH oxidase, N-terminal; Pyridine nucleotide-disulphide oxidoreductase, FAD/NAD(P)-binding domain